MNXR103694: RE2525

Reaction: 5-S-glutathionyl-aminochrome reduced = glutathione + 5,6-dihydroxyindole
Mass and charge balanced.
Compounds:
- 5-S-glutathionyl-aminochrome reduced (MNXM151428; biggM:CE5545), C18H23N4O8S, charge -1, SMILES [NH3+][C@H](CCC([O-])=[NH+][C@@H](CSC1=C2CCNC2=CC(O)=C1O)C([O-])=[NH+]CC(=O)[O-])C(=O)[O-]
- glutathione (MNXM490899; chebi:57925), C10H16N3O6S, charge -1, SMILES [NH3+][C@@H](CCC(=O)N[C@@H](CS)C(=O)NCC(=O)[O-])C(=O)[O-]
- 5,6-dihydroxyindole (MNXM730705; chebi:27404), C8H7NO2, charge 0, SMILES OC1=C(O)C=C2NC=CC2=C1

The same reaction in each source database:
- BiGG RE2525C (RE2525): 5-S-glutathionyl-aminochrome reduced = Reduced glutathione + Dopaminochrome
- BiGG RE2525X (RE2525): 5-S-glutathionyl-aminochrome reduced = Dopaminochrome + Reduced glutathione
- VMH RE2525C: Reduced glutathione + dopaminochrome => 5-S-glutathionyl-aminochrome reduced
- VMH RE2525X: Reduced glutathione + dopaminochrome => 5-S-glutathionyl-aminochrome reduced
